Olfr354 (MGI:MGI:3030188)
GO-CAM causal activity model. Organism: Mus musculus.

Annotated activities:
- Or1n2 acts causally upstream of or within sensory perception of smell [PMID 14611657]
- Or1n2 acts causally upstream of or within G protein-coupled receptor signaling pathway [PMID 14611657]
- Or1n2 has olfactory receptor activity [PMID 14611657]
Other statements:
- Or1n2 (located in membrane) [PMID 14611657]